(4-(4-[2-(gamma-L-glutamylamino)ethyl]phenoxymethyl)furan-2-yl)methanamine synthase
KEGG ortholog K07072
Symbol: mfnF
EC: 2.5.1.131

[Reactions catalysed]
* [5-(Aminomethyl)furan-3-yl]methyl diphosphate + gamma-Glutamyltyramine <=> (4-{4-[2-(gamma-L-Glutamylamino)ethyl]phenoxymethyl}furan-2-yl)methanamine + Diphosphate (R11040)

[Pathways]
* Methane metabolism (map00680)
* Metabolic pathways (map01100)
* Biosynthesis of cofactors (map01240)

[Modules]
* Methanofuran biosynthesis (M00935)

[Functional classification]
* Enzymes > 2. Transferases > 2.5  Transferring alkyl or aryl groups, other than methyl groups > 2.5.1  Transferring alkyl or aryl groups, other than methyl groups (only sub-subclass identified to date) > 2.5.1.131  (4-{4-[2-(gamma-L-glutamylamino)ethyl]phenoxymethyl}furan-2-yl)methanamine synthase

[Cross-references]
* COG: COG1548

[References]
* Wang Y et al. Identification of the Final Two Genes Functioning in Methanofuran Biosynthesis in Methanocaldococcus jannaschii. J Bacteriol 197:2850-8 (2015) doi:10.1128/JB.00401-15
